A KEGG ortholog group

Pathways
  Quorum sensing (map02024)

Name of this ortholog: TraR antiactivator
KEGG ortholog K20272
Symbol: traM

References
  Hwang I et al. A new regulatory element modulates homoserine lactone-mediated autoinduction of Ti plasmid conjugal transfer. J Bacteriol 177:449-58 (1995) PMID:7814335
